ANKS1A (ankyrin repeat and sterile alpha motif domain containing 1A)
Signalling relations curated in SPIKE. Organism: Homo sapiens.

- Interacts with: YWHAG (Y2H) [PMID 15324660, 17145710, 17353931]; ERBB4 [PMID 16273093]; ERBB2 [PMID 16273093]; EGFR [PMID 16273093]; SFN [PMID 15778465]